Pathway: D-alanine degradation
Organism: Rhizobium rhizogenes (strain K84 / ATCC BAA-868) (Agrobacterium radiobacter)

Class: Amino-acid degradation

Sub-pathway: NH(3) and pyruvate from D-alanine
Step 1 of 1: D-amino acid dehydrogenase, gene dadA (Arad_8335), UniProt B9JI94, EC 1.4.99.-
  a D-alpha-amino acid + A + H2O = a 2-oxocarboxylate + AH2 + NH4(+) [RHEA:18125]
  Cofactors: FAD
